OR4D6 (olfactory receptor, family 4, subfamily D, member 6)
Signalling relations curated in SPIKE. Organism: Homo sapiens.

- Member of: Olfactory receptors-F4 (family)